Construction of the prognostic target-ingredient network
Validation of Core Ingredients and Molecular Mechanism of Cinobufotalin Injection Against Liver Cancer. Shipeng Chen, et al. Drug Des Devel Ther. 2024;18(NA). PMC11055549, F3

Construction of the prognostic target-ingredient network. (A) Visualization of the groups of upregulated (76) and downregulated (70) therapeutic targets. The red and blue circles in the square represent the numbers of targets related to poor prognosis and good prognosis, respectively. (B) The action network of targets related to poor prognosis and their related ingredients. Targets (red) and ingredients (green). The ingredients inside the orange dotted line are those with a higher degree value (≥4). (C-D) The interaction network of hub targets (pink: prognosis-related targets, green lines: targets related to the cell cycle pathway). (E) Network of ingredients and hub targets. (F) Pathway and biological process enrichment analyses of the hub target-related genes

Candidate Homo sapiens genes, from OCR of the figure and alias matching: CDK4, PPP1CC, PNP, CA9, TK1, PLK1, PRKDC, TTK, CCNE2, CDC25A, CDK1, G6PD, TKT, ATP1A1, GNA12, KIF11, CCNB2, CCNA2, AURKA, AURKB, CCNB1
